sulindac sulfide
Homo sapiens, Comparative Toxicogenomics Database, MeSH C025462

Sulindac sulfide results in decreased expression of mRNA:
- ACTN1, ADAM9, ALDOC, APOL1, ASAH1, BUB1B, CD46, CDH17, CTSC, DDX11, DHCR24, DHCR7, ETFB, FCGRT, FDPS, FGFR4, FOXM1, GAL3ST4, GRN, HDAC1, HSD3B1, ID1, IFITM1, IFITM3, IL13RA1, ILF3, KALRN, LAMP1, LDLR, MAL, MCM2, MUC1, MX1, NCAPD3, PARP1, PCSK9, PKM, POLD3, PPT1, PRKCSH, PRRX1, PSMC2, PTPRF, RECQL4, REG1A, SKP2, SLC25A1, SREBF2, TFF3, TK1, TMPO, TSPAN8, UBA7 (PMID 16184548)
- ADRA2C, ARL6IP1, ARPC1B, AURKA, BCAM, CCN2, CLP1, CYB5B, DYNLL1, INSIG1, KRT19, KRT5, LDHA, MAD2L1, MAP3K1, MSMO1, MSX1, PGAM1, PPP2R1A, PRSS23, PSG6, PSG8, RERE, RRM2, SPTBN1, TUBA4A (PMID 12734198)
- CCND1, ITPR1, MMP1, PLAU (PMID 15767558)
- ESR1, PGR (PMID 16740773)
- HGF (PMID 10807402)
- PPARD (PMID 17409426)
- SERPINB5 (PMID 15897233)
- STAT3 (PMID 17566705)
- TMSB4X (PMID 15292456)
- YWHAE (PMID 18678619)

Sulindac sulfide results in increased expression of mRNA:
- ABCG2, ADM, AKR1C1, AREG, ATP6V0A1, BIRC3, CACNG3, CCN2, CRYAB, CXCL8, GK, GLCCI1, HSPA1B, HSPA6, ICAM2, IL1R1, ISG20, JAG2, KLHL21, KRT14, KRT16, KRT17, LAMC1, MANF, MARS2, MMP1, MMP10, MRAS, MT1F, MTFR1, ODC1, PMAIP1, PRKACA, RGS16, S100P, SLC3A2, SPRR1B, SQSTM1, STK17B, TFAP2B, TRIP4, TXNRD1, UBE2D1, UPP1 (PMID 16184548)
- AKAP12, ATF3, CCAR1, CD4, CEBPB, CYP1A1, CYP1B1, DCBLD2, ESD, ETNPPL, GARS1, IFRD1, MAGI1, MAN2B2, MAPK10, MTHFD2, MYH10, NIBAN1, NUP133, PREP, PVT1, RANBP1, RAP1GAP, RRS1, SLC25A45, STC2, SYDE1, VMP1, XRCC6 (PMID 12734198)
- PPARA, PPARD, PPARG, PTGS2 (PMID 11948457)
- CYP1A2, NQO1, UGT1A1 (PMID 17985343)
- EGR1, GDF15 (PMID 15509713)
- CDKN1A (PMID 16091736)
- JUN (PMID 16704987)
- PAWR (PMID 10833474)
- SERPINE1 (PMID 15897233)
- THBS1 (PMID 16227405)
- TNFRSF10A (PMID 15180942)
- TNFRSF10B (PMID 11559570)

Sulindac sulfide results in decreased expression of protein:
- EGFR, ERBB2, ERBB3 (PMID 20332299)
- BAD, BCL2 (PMID 18678619)
- BCL2L1, CFLAR (PMID 11912124)
- ESR1, PGR (PMID 16740773)
- MAD2L1, MSX1 (PMID 12734198)
- PPARD, YWHAE (PMID 17409426)
- CCND1 (PMID 15188006)
- CTNNB1 (PMID 14555707)
- ID1 (PMID 21554132)
- KLK3 (PMID 14581372)
- LAMC1 (PMID 15561105)
- TP53 (PMID 9192825)

Sulindac sulfide results in increased expression of protein:
- ATF3, CEBPB (PMID 12734198)
- TNFRSF10A, TNFRSF10B (PMID 15180942)
- ALOX15 (PMID 16166323)
- ANXA5 (PMID 18678619)
- CDKN1A (PMID 15767558)
- EGR1 (PMID 15509713)
- GDF15 (PMID 11895857)
- PPARD (PMID 21400612)
- PTGS2 (PMID 10485483)
- THBS1 (PMID 16227405)

Sulindac sulfide results in decreased activity of protein:
- IKBKB, RELA (PMID 11912124)
- PTGS1, PTGS2 (PMID 11245490)
- CYP4A11 (PMID 37499995)
- NFKB1 (PMID 12085227)
- PPARD (PMID 10555149)
- PSEN1 (PMID 17573346)

Sulindac sulfide results in increased activity of protein:
- CASP3, MAPK8 (PMID 11051267)
- NQO1, UGT1A1 (PMID 17985343)
- CASP8 (PMID 11559570)
- CASP9 (PMID 12414664)
- PPARG (PMID 10866999)

Sulindac sulfide results in decreased phosphorylation of protein:
- BCAR1, PTK2 (PMID 10741720)
- MAPK1, MAPK3 (PMID 15548677)
- EGFR (PMID 20332299)
- NFKBIA (PMID 12085227)

Sulindac sulfide results in increased phosphorylation of protein:
- MAPK1, MAPK3 (PMID 16079301)
- EGFR (PMID 20332299)

Sulindac sulfide results in increased localization of protein:
- AHR (PMID 17985343)
- BAD (PMID 18678619)

Sulindac sulfide affects the cleavage of protein:
- APP (PMID 11700559)
- ERBB4 (PMID 12777371)

Sulindac sulfide results in increased cleavage of protein:
- BID (PMID 12203115)
- PARP1 (PMID 12663503)

Sulindac sulfide analog results in increased expression of protein:
- FABP1, FABP4 (PMID 17602619)

Sulindac sulfide results in increased ubiquitination of protein:
- EGFR (PMID 20332299)

Sulindac sulfide binds to protein:
- HM13 (PMID 17932033)

Sulindac sulfide analog binds to protein:
- PPARG (PMID 18665581)

Interactions in context:
- sulindac sulfide inhibits the reaction [Phosphatidylinositols results in increased expression of APOA1 protein] (PMID 19013290)
- PSEN1 protein affects the reaction [sulindac sulfide affects the cleavage of APP protein] (PMID 12805356)
- PSEN1 protein mutant form promotes the reaction [sulindac sulfide affects the cleavage of APP protein] (PMID 12805356)
- sulindac sulfide affects the cleavage of and affects the localization of APP protein (PMID 18359496)
- sulindac sulfide affects the reaction [PSEN1 protein affects the cleavage of APP protein] (PMID 17962197)
- [sulindac sulfide results in decreased activity of PSEN1 protein] which affects the cleavage of APP protein (PMID 17573346)
- AR protein affects the reaction [sulindac sulfide results in decreased expression of KLK3 protein] (PMID 14581372)
- sulindac sulfide results in decreased expression of and results in decreased activity of AR protein (PMID 14581372)
- 2-(2-amino-3-methoxyphenyl)-4H-1-benzopyran-4-one inhibits the reaction [sulindac sulfide results in increased expression of ATF3 mRNA] (PMID 16079301)
- EGR1 protein promotes the reaction [sulindac sulfide results in increased expression of ATF3 mRNA] (PMID 16079301)
- MAP2K1 protein promotes the reaction [sulindac sulfide results in increased expression of ATF3 mRNA] (PMID 16079301)
- [sulindac sulfide results in increased phosphorylation of MAPK1 protein] which results in increased expression of ATF3 protein (PMID 16079301)
- [sulindac sulfide results in increased phosphorylation of MAPK3 protein] which results in increased expression of ATF3 protein (PMID 16079301)
- sulindac sulfide promotes the reaction [BAD protein binds to YWHAE protein] (PMID 17409426)
- [sulindac sulfide results in decreased expression of YWHAE protein] which results in increased localization of BAD protein (PMID 17409426, 18678619)
- BAX protein affects the reaction [TNFSF10 protein promotes the reaction [sulindac sulfide results in increased cleavage of and results in increased activity of CASP3 protein]] (PMID 12203115)
- BAX protein affects the reaction [TNFSF10 protein promotes the reaction [sulindac sulfide results in increased cleavage of and results in increased activity of CASP8 protein]] (PMID 12203115)
- BAX protein affects the reaction [TNFSF10 protein promotes the reaction [sulindac sulfide results in increased cleavage of and results in increased activity of CASP9 protein]] (PMID 12203115)
- BAX protein affects the susceptibility to sulindac sulfide (PMID 12203115)
- MAP2K1 protein inhibits the reaction [sulindac sulfide results in increased cleavage of and results in increased activity of CASP3 protein] (PMID 15548677)
- PTGS2 protein inhibits the reaction [sulindac sulfide results in increased activity of CASP3 protein] (PMID 12414664)
- [sulindac sulfide co-treated with TNF protein] results in increased activity of CASP3 protein (PMID 20371263)
- sulindac sulfide results in increased cleavage of and results in increased activity of CASP3 protein (PMID 12203115, 14555707, 15548677)
- tempol inhibits the reaction [[sulindac sulfide co-treated with TNF protein] results in increased activity of CASP3 protein] (PMID 20371263)
- TNFSF10 protein promotes the reaction [sulindac sulfide results in increased cleavage of and results in increased activity of CASP3 protein] (PMID 12203115)
- [sulindac sulfide co-treated with TNF protein] results in increased activity of CASP7 protein (PMID 20371263)
- tempol inhibits the reaction [[sulindac sulfide co-treated with TNF protein] results in increased activity of CASP7 protein] (PMID 20371263)
- PTGS2 protein inhibits the reaction [sulindac sulfide results in increased activity of CASP8 protein] (PMID 12414664)
- sulindac sulfide results in increased cleavage of and results in increased activity of CASP8 protein (PMID 12203115)
- TNFSF10 protein promotes the reaction [sulindac sulfide results in increased cleavage of and results in increased activity of CASP8 protein] (PMID 12203115)
- PTGS2 protein inhibits the reaction [sulindac sulfide results in increased activity of CASP9 protein] (PMID 12414664)
- sulindac sulfide results in increased cleavage of and results in increased activity of CASP9 protein (PMID 12203115)
- TNFSF10 protein promotes the reaction [sulindac sulfide results in increased cleavage of and results in increased activity of CASP9 protein] (PMID 12203115)
- sulindac sulfide inhibits the reaction [CTNNB1 protein results in increased expression of CCND1 protein] (PMID 14710233)
- sulindac sulfide results in increased expression of and results in increased activity of CDH1 protein (PMID 12391285)
- PPARD protein inhibits the reaction [sulindac sulfide results in increased expression of CDKN1A mRNA] (PMID 16091736)
- PPARG protein promotes the reaction [sulindac sulfide results in increased expression of CDKN1A mRNA] (PMID 16091736)
- benzyloxycarbonylleucyl-leucyl-leucine aldehyde inhibits the reaction [sulindac sulfide results in decreased expression of CTNNB1 protein] (PMID 14555707)
- sulindac sulfide affects the localization of and results in decreased expression of CTNNB1 protein (PMID 15188006)
- sulindac sulfide inhibits the reaction [CTNNB1 protein results in increased expression of MET protein] (PMID 14710233)
- sulindac sulfide results in decreased expression of and results in decreased localization of CTNNB1 protein (PMID 14710233)
- benzyloxycarbonylleucyl-leucyl-leucine aldehyde inhibits the reaction [sulindac sulfide results in decreased expression of EGFR protein] (PMID 20332299)
- Chloroquine inhibits the reaction [sulindac sulfide results in decreased expression of EGFR protein] (PMID 20332299)
- EGR1 protein affects the reaction [sulindac sulfide results in increased expression of THBS1 mRNA] (PMID 16227405)
- EGR1 protein promotes the reaction [sulindac sulfide results in increased expression of GDF15 mRNA] (PMID 15509713)
- ELK1 protein promotes the reaction [sulindac sulfide results in increased expression of EGR1 mRNA] (PMID 17599376)
- MAPK1 protein promotes the reaction [sulindac sulfide results in increased expression of EGR1 mRNA] (PMID 17599376)
- MAPK3 protein promotes the reaction [sulindac sulfide results in increased expression of EGR1 mRNA] (PMID 17599376)
- U 0126 inhibits the reaction [sulindac sulfide results in increased expression of EGR1 mRNA] (PMID 17599376)
- 2-(2-amino-3-methoxyphenyl)-4H-1-benzopyran-4-one inhibits the reaction [sulindac sulfide results in increased phosphorylation of and results in increased activity of ELK1 protein] (PMID 17599376)
- MAPK1 protein promotes the reaction [sulindac sulfide results in increased phosphorylation of and results in increased activity of ELK1 protein] (PMID 17599376)
- MAPK3 protein promotes the reaction [sulindac sulfide results in increased phosphorylation of and results in increased activity of ELK1 protein] (PMID 17599376)
- sulindac sulfide results in increased phosphorylation of and affects the activity of ELK1 protein (PMID 17599376)
- U 0126 inhibits the reaction [sulindac sulfide results in increased phosphorylation of and results in increased activity of ELK1 protein] (PMID 17599376)
- benzyloxycarbonylleucyl-leucyl-leucine aldehyde inhibits the reaction [sulindac sulfide results in decreased expression of ERBB2 protein] (PMID 20332299)
- benzyloxycarbonylleucyl-leucyl-leucine aldehyde inhibits the reaction [sulindac sulfide results in decreased expression of ERBB3 protein] (PMID 20332299)
- 2-chloro-5-nitrobenzanilide inhibits the reaction [sulindac sulfide analog results in increased expression of FABP1 protein] (PMID 17602619)
- PPARG protein affects the reaction [sulindac sulfide analog results in increased expression of FABP1 protein] (PMID 18665581)
- 2-chloro-5-nitrobenzanilide inhibits the reaction [sulindac sulfide analog results in increased expression of FABP4 protein] (PMID 17602619)
- PPARG protein affects the reaction [sulindac sulfide analog results in increased expression of FABP4 protein] (PMID 18665581)
- FMO3 gene polymorphism affects the metabolism of sulindac sulfide (PMID 17142560)
- FMO3 protein results in increased metabolism of sulindac sulfide (PMID 17142560, 17559352)
- sulindac sulfide binds to and results in decreased activity of GSTP1 protein (PMID 15300575)
- sulindac sulfide inhibits the reaction [L 685458 binds to HM13 protein] (PMID 17932033)
- MAP2K1 protein inhibits the reaction [sulindac sulfide results in decreased phosphorylation of MAPK1 protein] (PMID 15548677)
- MAP2K1 protein inhibits the reaction [sulindac sulfide results in decreased phosphorylation of MAPK3 protein] (PMID 15548677)
- sulindac sulfide results in increased phosphorylation of and affects the activity of MAPK1 protein (PMID 17599376)
- [sulindac sulfide results in increased phosphorylation of MAPK1 protein] which results in increased expression of THBS1 protein (PMID 18261746)
- sulindac sulfide results in increased phosphorylation of and affects the activity of MAPK3 protein (PMID 17599376)
- [sulindac sulfide results in increased phosphorylation of MAPK3 protein] which results in increased expression of THBS1 protein (PMID 18261746)
- (4-(((2-(3-fluoro-4-(trifluoromethyl)phenyl)-4-methyl-1,3-thiazol-5-yl)methyl)sulfanyl)-2-methylphenoxy)acetic acid promotes the reaction [sulindac sulfide results in increased cleavage of PARP1 protein] (PMID 21400612)
- PPARD protein affects the reaction [sulindac sulfide results in decreased expression of YWHAE protein] (PMID 17409426)
- sulindac sulfide binds to and results in decreased activity of PPARD protein (PMID 16091736)
- sulindac sulfide analog binds to and results in increased activity of PPARG protein (PMID 17602619)
- sulindac sulfide analog inhibits the reaction [Troglitazone binds to PPARG protein] (PMID 18665581)
- sulindac sulfide binds to and results in increased activity of PPARG protein (PMID 16091736)
- [sulindac sulfide results in increased activity of PPARG protein] which results in increased expression of PTGS2 protein (PMID 10866999)
- PSEN1 gene mutant form results in decreased susceptibility to sulindac sulfide (PMID 17573346)
- PTGS2 protein results in increased susceptibility to sulindac sulfide (PMID 12414664)
- sulindac sulfide inhibits the reaction [PTGS2 protein results in decreased expression of TNFRSF10B mRNA] (PMID 12208739)
- sulindac sulfide inhibits the reaction [TNF protein results in increased expression of PTGS2 protein] (PMID 10866999)
- RHOA protein promotes the reaction [sulindac sulfide results in increased expression of THBS1 protein] (PMID 18261746)
- [sulindac sulfide results in increased activity of RHOA protein] which results in increased expression of THBS1 protein (PMID 18261746)
- sulindac sulfide results in decreased expression of and results in decreased phosphorylation of STAT3 protein (PMID 17566705)
- U 0126 inhibits the reaction [sulindac sulfide results in increased expression of THBS1 mRNA] (PMID 18261746)
- U 0126 inhibits the reaction [sulindac sulfide results in increased expression of THBS1 protein] (PMID 18261746)

Effects on cell and tissue processes:
- sulindac sulfide results in increased apoptotic DNA fragmentation, in Colon, Cell Line, Tumor (PMID 9192825)
- Cyclosporine inhibits the reaction [sulindac sulfide results in increased apoptotic process], in Colon, Cell Line, Tumor (PMID 15754004)
- sulindac sulfide results in increased apoptotic process, in Colon, Cell Line, Tumor (PMID 15754004)
- sulindac sulfide results in increased apoptotic process, in Hep G2 Cells (PMID 12017300)
- sulindac sulfide results in increased apoptotic process, in HT29 Cells (PMID 9192825)
- sulindac sulfide results in decreased cell cycle, in Colon, Cell Line, Tumor (PMID 15754004)
- sulindac sulfide results in decreased cell cycle, in HT29 Cells (PMID 9192825)
- sulindac sulfide results in decreased cell population proliferation, in Colon, Cell Line, Tumor (PMID 11844707)
- Cyclosporine affects the reaction [sulindac sulfide affects regulation of mitochondrial membrane potential], in Colon, Cell Line, Tumor (PMID 15754004)
- sulindac sulfide affects regulation of mitochondrial membrane potential, in Colon, Cell Line, Tumor (PMID 15754004)
